base-degraded thiamin salvage

Organism: Bacillus subtilis 168
Source: BsubCyc 2.6

Identifier: PWY-6899
Synonyms: formylaminopyrimidine salvage
Pathway class: Thiamine Diphosphate Salvage
Linked pathways: formylaminopyrimidine -> import from soil; 4-amino-2-methyl-5-diphosphomethylpyrimidine -> thiamin diphosphate biosynthesis II (Bacillus); thiamin -> salvage
Evidence: computational, experimental
References: PMID 17618314

Summary:
General Background

Thiamin, also known as vitamin B1, is known to play a fundamental role in energy metabolism. Its discovery followed from the original early research on the anti-beriberi factor found in rice bran. Beriberi, a neurological disease, was particularly prevalent in Asia, where the refining of rice resulted in the removal of the thiamin-containing husk. The anti-beriberi substance was crystallized from rice polishings by Jansen and Donath in 1926. The structure and synthesis of thiamin were reported by Williams. The compound was named thiamine when it was believed to be an amine. When it became clear that it is not an amine, the 'e' was dropped, and the name was changed to thiamin [PMID 16550223].

About This Pathway

Since the de novo biosynthesis of thiamin diphosphate is a very complex process, many organisms possess various salvage pathways thart enable them to rescue thiamin fragments obtained from the environment. This pathway describes the salvage of base-degraded thiamin compounds, and starts with formylaminopyrimidine, a compound that is generated by base-mediated degradation of the thiazolium moiety of thiamin [PMID 17618314].

Formylaminopyrimidine is transported into the cell and deformylated by N-formyl-4-amino-5-aminomethyl-2- methylpyrimidine deformylase. The resulting aminomethylpyrimidine is converted to hydroxymethylpyrimidine (HMP) by 4-amino-5-aminomethyl-2-methylpyrimidine hydrolase (TenA, thiaminase II). The salvaged HMP is then phosphorylated to form 4-amino-2-methyl-5-diphosphomethylpyrimidine, which is incorporated into the de novo thiamin biosynthetic pathway [PMID 18054064].

Reactions in order:
1. formylaminopyrimidine + H2O => aminomethylpyrimidine + formate (EC 3.5.1; RXN-12612)
   enzyme: N-formyl-4-amino-5-aminomethyl-2-methylpyrimidine deformylase, encoded by thiQ (BSU15350)
2. aminomethylpyrimidine + H2O => hydroxymethylpyrimidine + ammonium (EC 3.5.99.2; RXN-12613)
   enzyme: aminopyrimidine amidohydrolase, encoded by tenA (BSU11650); evidence: experimental, PMID 18054064, 17618314

Genes (2): thiQ, tenA
